A compound

## Properties
- Formula: C7H13NO2
- Exact mass: 143.0946
- Mol weight: 143.18

## Reactions
- Stachydrine <=> this compound (R11631, EC 5.1.1.22)

This compound is D-Proline betaine.
KEGG compound C21514

## Cross-references
- PubChem: 336445152
